Pathway: agmatine biosynthesis
Organism: Salmonella dublin (strain CT_02021853)

Class: Amine and polyamine biosynthesis

Sub-pathway: agmatine from L-arginine
Step 1 of 1: Biosynthetic arginine decarboxylase, gene speA (SeD_A3430), UniProt B5FUJ7, EC 4.1.1.19
  L-arginine + H(+) = agmatine + CO2 [RHEA:17641]
  Cofactors: Mg(2+), pyridoxal 5'-phosphate
  Function: Catalyzes the biosynthesis of agmatine from arginine.
  Evidence for the pathway: by sequence model
